DDX17 (DEAD (Asp-Glu-Ala-Asp) box polypeptide 17)
Signalling relations curated in SPIKE. Organism: Homo sapiens.

Member of: Drosha (large) (complex)
Upstream: EP300 activates (+) DDX17 by acetylation [Mooney 2010, PMID 20663877]
Upstream: ATR regulates (effect not stated) DDX17 by phosphorylation. Stokes et al (Comb Lab) [Stokes 2007, PMID 18077418]
Upstream: ATM regulates (effect not stated) DDX17 by phosphorylation [Matsuoka 2007, PMID 17525332]
Downstream: DDX17 activates (+) ESR1 by transcription regulation [Wortham 2009, PMID 19718048]
Downstream: DDX17 activates (+) MDM2 by transcription regulation [Shin 2007, PMID 17226766]
Interacts with: DDX5 (IP) [PMID 10837141, 12595555]; ESR2 [PMID 11250900]; SORBS3 (Y2H) [PMID 17145710]; HDAC1 (IP) [PMID 15298701, 16189514]; LNX1 (IP) [PMID 16713569]; TOP1 (Y2H) [PMID 17145710]; WBP11 (IP) [PMID 16713569]; SF3A2 [PMID 17332742]; SF1 (IP) [PMID 16189514]